MNXR99870: Glycerol-3-phosphate acyltransferase (C18 4)

Reaction: G-linolenoilACP (MNXM147472) + sn-glycerol 3-phosphate (MNXM66) = 1-octadec-6-9-12trienoyl-sn-glycerol 3-phosphate (MNXM147681) + acyl carrier protein
Not balanced or not checked.
Compounds:
- G-linolenoilACP (MNXM147472; biggM:octe_6_9_12_ACP)
- sn-glycerol 3-phosphate (MNXM66; chebi:57597), C3H7O6P, charge -2, SMILES O=P([O-])([O-])OC[C@H](O)CO
- 1-octadec-6-9-12trienoyl-sn-glycerol 3-phosphate (MNXM147681; biggM:1odec6912eg3p)
- acyl carrier protein (named as in the source reaction)

The same reaction in each source database:
- BiGG G3PAT184_6_9_12_15 (Glycerol-3-phosphate acyltransferase (C18 4)): Acyl carrier protein + 1-octadec-6-9-12trienoyl-sn-glycerol 3-phosphate = Glycerol 3-phosphate + G-linolenoilACP
